Enzyme: dihydrosanguinarine 10-monooxygenase
EC 1.14.14.100
Class: Oxidoreductases > Acting on paired donors, with incorporation or reduction of molecular oxygen > With reduced flavin or flavoprotein as one donor, and incorporation of one atom of oxygen into the other donor
Systematic name: dihydrosanguinarine,[reduced NADPH---hemoprotein reductase]:oxygen oxidoreductase (10-hydroxylating)
Also called: dihydrosanguinarine 10-hydroxylase

## Reaction
- dihydrosanguinarine + [reduced NADPH---hemoprotein reductase] + O2 = 10-hydroxydihydrosanguinarine + [oxidized NADPH---hemoprotein reductase] + H2O

## Reactions in KEGG
- Dihydrosanguinarine + [Reduced NADPH---hemoprotein reductase] + Oxygen <=> 10-Hydroxydihydrosanguinarine + [Oxidized NADPH---hemoprotein reductase] + H2O (R04702)

## Substrates
- dihydrosanguinarine; [reduced NADPH---hemoprotein reductase]; O2

## Products
- 10-hydroxydihydrosanguinarine; [oxidized NADPH---hemoprotein reductase]; H2O

## Pathways
- Isoquinoline alkaloid biosynthesis (map00950)
- Metabolic pathways (map01100)
- Biosynthesis of secondary metabolites (map01110)

## Comment
- A cytochrome P-450 (heme-thiolate) protein involved in benzophenanthridine alkaloid synthesis in higher plants.

## History
- EC 1.14.14.100 created 1999 as EC 1.14.13.56, transferred 2018 to EC 1.14.14.100

## References
- De-Eknamkul et al. Enzymic 10-hydroxylation and 10-O-methylation of dihydrosanguinarine in dihydrochelirubine formation by Eschscholtzia. Phytochemistry 31:2713-2717 (1992)
